Kdm6b: innate immunity interactions
Curated in InnateDB. Organism: Mus musculus.

- Kdm6b interacts with Ifnb1 (transcriptional regulation; Ifnb1 dna). chromatin immunoprecipitation assay, embryonic fibroblast, PMID 24656046
- Stat4 interacts with Kdm6b (transcriptional regulation; Kdm6b dna). chromatin immunoprecipitation array, CD4-positive helper T cell, PMID 19710469